fabZ, (3R)-hydroxymyristol acyl carrier protein dehydratase (Escherichia coli K-12)
============================================================

Lipid-related gene in the LIPID MAPS Proteome Database (LMP007768). Gene ID 944888. UniProt P0A6Q6.

Synonyms: ECK0179; JW0175; sabA; sefA; sfhC; yaeA
Summary: Binds TrxA (Kumar, 2004). [More information is available at EcoGene: EG11284]. Certain mutations in fabZ have been found as suppressor mutations; its sabA1 allele changes the suppression of the OmpF315 phenotype by asmB1, and increased fabZ expression suppresses OmpF315 itself . [More information is available at EcoCyc: EG11284].
Catalytic Activity: A (3R)-3-hydroxyacyl-[acyl-carrier protein] = a trans-2-enoyl-[acyl-carrier protein] + H(2)O. {ECO:0000269 PubMed:8910376}.
Function: Involved in unsaturated fatty acids biosynthesis. Catalyzes the dehydration of short chain beta-hydroxyacyl-ACPs and long chain saturated and unsaturated beta-hydroxyacyl-ACPs. {ECO:0000269 PubMed:7806516, ECO:0000269 PubMed:8910376}.
Ptm: The N-terminus is blocked.
Similarity: Belongs to the thioester dehydratase family. FabZ subfamily. {ECO:0000305}.
Subcellular Location: Cytoplasm.
Subunit: Oligomer.
KEGG pathways: Biotin metabolism; Fatty acid biosynthesis; Fatty acid biosynthesis, elongation; Fatty acid metabolism; Metabolic pathways; Pimeloyl-ACP biosynthesis, BioC-BioH pathway, malonyl-ACP => pimeloyl-ACP
BioCyc pathways: 8-amino-7-oxononanoate biosynthesis I; biotin biosynthesis I; cis-dodecenoyl biosynthesis; fatty acid elongation -- saturated; palmitoleate biosynthesis I; superpathway of fatty acid biosynthesis I (E. coli); superpathway of fatty acids biosynthesis (E. coli); superpathway of unsaturated fatty acids biosynthesis (E. coli)
GO function: 3-hydroxydecanoyl-[acyl-carrier-protein] dehydratase activity (IDA); 3-hydroxyoctanoyl-[acyl-carrier-protein] dehydratase activity (IDA); identical protein binding (IDA)
GO process: fatty acid biosynthetic process (IDA); lipid A biosynthetic process (IEA)
GO component: cytoplasm (IEA)
Domains: FabA_FabZ; FabZ; HotDog domain